Polypeptide chain elongation in Streptococcus pyogenes serotype M12 (strain MGAS9429)

Class: Protein biosynthesis

Member: Elongation factor P, gene efp (MGAS9429_Spy1551), UniProt Q1JK85
  Location: Cytoplasm
  Function: Involved in peptide bond synthesis. Stimulates efficient translation and peptide-bond synthesis on native or reconstituted 70S ribosomes in vitro. Probably functions indirectly by altering the affinity of the ribosome for aminoacyl-tRNA, thus increasing their reactivity as acceptors for peptidyl transferase.
  Evidence for the pathway: by sequence model
